D-lactate to cytochrome bo oxidase electron transfer

Organism: Escherichia coli K-12 MG1655
Source: EcoCyc 27.1

Identifier: PWY0-1565
Pathway class: Aerobic Respiration; Electron Transfer
Evidence: experimental
References: PMID 3013300

Summary:
In the respiratory chain formed by D-lactate dehydrogenase and cytochrome bo oxidase the transfer of electrons from D-lactate to cytochrome bo oxidase is coupled to the generation of a proton-motive force across the cytoplasmic membrane [PMID 3013300]. Electron flow from D-lactate dehydrogenase to ubiquinone is not electrogenic [PMID 3013300]; cytochrome bo oxidase translocates 2 protons per electron (H+/e- = 2) through its action as a proton pump and through a redox loop mechanism [PMID 1850294].

Steps:
1. an ubiquinone + (R)-lactate [in] => an ubiquinol + pyruvate [in] (EC 1.1.5.12; DLACTDEHYDROGFAD-RXN; location: inner membrane (sensu Gram-negative Bacteria))
   enzyme: D-lactate dehydrogenase (quinone), encoded by dld (b2133); cofactors: FAD; activated by a phospholipid; inhibited by oxamate (competitive), 2-hydroxy-3-butynoate, oxalate (competitive); evidence: experimental, PMID 3013300, 4582730, 4575624
2. 2 ubiquinol + 8 H+ [in] + oxygen [in] => 2 ubiquinone + 8 H+ [out] + 2 H2O [in] (EC 7.1.1.3; RXN-21817; location: inner membrane (sensu Gram-negative Bacteria))
   enzyme: ubiquinol oxidase (H+-transporting), encoded by cyoC (b0430) + cyoB (b0431) + cyoA (b0432) + cyoD (b0429); cofactors: heme b, heme o, Cu2+; activated by a phospholipid, a cardiolipin; inhibited by N,N-dimethylacetamide (noncompetitive), hydrogen sulfide, 2-n-heptyl-4-hydroxyquinoline-N-oxide, azide, aurachin C, Cd2+, Co2+, N,N-Dimethylformamide (noncompetitive), piericidin A, potassium cyanide, nitric oxide, hydroxylamine, carbon monoxide (competitive), Zn2+, formamide (noncompetitive); evidence: experimental, PMID 6365921, 2162836, 2544445, 6308657

Genes (5): dld, cyoC, cyoB, cyoA, cyoD
